Pathway figure: Activation and molecular crosstalk amongst signaling pathways
Paper: Molecular Signaling in Benign Odontogenic Neoplasia Pathogenesis. Hope M. Amm, et al. Curr Oral Health Rep. 2016 Jun;3(2):82-92. PMC4988688, Fig 3
Possible Homo sapiens genes, matched automatically to the figure's text: SMO, EGFR, PTEN, SUFU, AXIN2, CTNNB1, EGF, BRAF, LRP6, LRP5

Caption: Activation and molecular crosstalk amongst signaling pathways. The hedgehog, BRAF/Ras/MAPK, EGFR, Wnt, and Akt signaling pathways each have a canonical signaling pathway. There are also many ways the pathways can interact and regulated the signaling in other pathways. GF=growth factor, EGF=epidermal growth factor, TF=transcription factor
